Biosynthesis of lacticin 481 in Lactococcus lactis subsp. lactis

Organism: Lactococcus lactis subsp. lactis (NCBI taxon 1360)
Biosynthetic class: ribosomal, RiPP (RiPP type Lanthipeptide)
Locus: U91581.1
Annotation: completeness unknown, quality questionable.

Compounds
- lacticin 481: C127H182N36O35S4, 2899.2451 Da; SMILES CCC(C)C(NC(=O)C(NC(=O)CNC(=O)C(CO)NC(=O)CNC(=O)CNC(=O)C(N)CCCCN)C(C)C)C(=O)NC(CC1=CNC=N1)C(=O)NC1C(C)SCC2NC(=O)C(CCC(O)=O)NC(=O)C(CC3=CNC=N3)NC(=O)C(CSCC3NC(=O)\C(NC(=O)C(CC4=CC=CC=C4)NC(=O)C(NC(=O)C(CC4=CC=CC=C4)NC(=O)C(CCC(N)=O)NC(=O)C(CC4=CNC5=C4C=CC=C5)NC(=O)C(CSCC(NC3=O)C(=O)NC(CO)C(O)=O)NC(=O)C(CC(N)=O)NC(=O)C(CCSC)NC(=O)C(CC(N)=O)NC2=O)C(C)C)=C\C)NC(=O)C(NC1=O)C(C)CC; database ids npatlas:NPA015244

Genes, in cluster order
- AAC72260.1 (166 aa, - strand): unknown
- tpase (AAC72261.1; 439 aa, + strand): putative transposase
- lctA (AAC72257.1; 51 aa, + strand): preprolacticin 481. predicted role: biosynthetic, additional; domains L_biotic_A, leader_d
- lctM (AAC72258.1; 922 aa, + strand): LctM. predicted role: biosynthetic; domains DUF4135, LANC_like
- lctT (AAC72259.1; 691 aa, + strand): LctT. predicted role: transport; domains Peptidase_C39
- lctF (AAC72253.1; 306 aa, + strand): LctF. predicted role: transport
- lctE (AAC72254.1; 250 aa, + strand): LctE
- lctG (AAC72255.1; 245 aa, + strand): LctG
- tpase_rename1 (AAC72256.1; 439 aa, + strand): putative transposase
- AAC72262.1 (35 aa, + strand): unknown

References: PMID 8017945, PMID 9361411, PMID 10960114, PMID 10986268